MNXR106362: inosine:oxygen 5'-oxidoreductase

Reaction: 2 inosine (MNXM1103335) + O2 (MNXM735438) = 2 5'-dehydroinosine (MNXM2491) + 2 H2O (WATER)
Mass and charge balanced.
EC numbers: 1.1.3.28 (nucleoside oxidase)

The same reaction in each source database:
- KEGG R00055 (inosine:oxygen 5'-oxidoreductase): 2 Inosine + Oxygen <=> 2 5'-Oxoinosine + 2 H2O
- MetaCyc RXN-7802 (nucleoside oxidase; nucleoside:oxygen 5'-oxidoreductase): 2 inosine + dioxygen => 2 5'-dehydroinosine + 2 H2O
- Rhea 23036: 2 inosine + O2 = 2 5'-dehydroinosine + 2 H2O
- ModelSEED rxn00042 (inosine:oxygen 5'-oxidoreductase; Nucleoside:oxygen 5'-oxidoreductase; R00055; nucleoside oxidase; nucleoside:oxygen 5'-oxidoreductase): O2 + 2 Inosine = 2 H2O + 2 5'-Oxoinosine
